Organism: Aspergillus fumigatus Af293
Core enzymes: PKS-NRPS, HR-PKS, TC (UbiA)

Genes, in cluster order
- fma-PKS/fmaB (AFUA_8G00370; XP_747167.1): polyketide synthase Fma-PKS/FmaB
- fma-AT/fmaC (AFUA_8G00380; XP_747166.1): acyltransferase Fma-AT/FmaC
- fma-MT/fmaD (AFUA_8G00400; XP_747164.1): methyltransferase Fma-MT/fmaD
- fpaII (AFUA_8G00410; XP_747163.1): methionine aminopeptidase 2 FpaII. EC 3.4.11.18
- fapR (AFUA_8G00420; XP_747162.1): transcription factor FapR
- AFUA_8G00430 (XP_747161.1): EthD domain-containing protein AFUA_8G00430
- psoF (AFUA_8G00440; XP_747160.1): FAD-dependent monooxygenase/methyltransferase PsoF. EC 1.-.-.-
- psoG: hypothetical protein PsoG
- fpaI (AFUA_8G00460; XP_747159.1): methionine aminopeptidase 1 FpaI. EC 3.4.11.18
- fma-ABM/fmaE (AFUA_8G00470; XP_747158.1): ABM superfamily monoxygenase Fma-ABM/FmaE
- fma-C6H/fmaF (AFUA_8G00480; XP_747157.2): 2OG-Fe(II)-dependent dioxygenase Fma-C6H/FmaF
- AFUA_8G00490 (XP_747156.1): truncated polyketide synthase AFUA_8G00490
- AFUA_8G00500 (XP_747155.1): CoA ligase AFUA_8G00500. EC 6.2.1.1
- fma-P450/fmaG (AFUA_8G00510; XP_747154.1): cytochrome P450 monooxygenase Fma-P450/FmaG
- fma-TC/fmaA (AFUA_8G00520; XP_747153.1): UbiA-like terpene synthase Fma-TC/FmaA
- psoB (AFUA_8G00530; XP_747152.1): alpha/beta hydrolase PsoB
- psoA (AFUA_8G00540; XP_747151.2): polyketide synthase-nonribosomal peptide synthetase PsoA
- psoC (AFUA_8G00550; XP_747150.1): methyltransferase PsoC
- psoD (AFUA_8G00560; XP_747149.2): cytochrome P450 monooxygenase PsoD. EC 1.14.-.-
- AFUA_8G00570 (XP_747148.1): alpha/beta hydrolase AFUA_8G00570
- psoE (AFUA_8G00580; XP_747147.1): glutathione S-transferase PsoE

References: PMID 24082142, doi:10.1073/pnas.1313258110

The cluster makes fumagillin/pseurotin (FunBGCs FBGC00287).